Regulon: TauR regulon
Organism: Rhodococcus opacus B4
Source: RegPrecise 3
Regulator type: Transcription factor
Size: 8 genes in 5 operons
Method: comparative genomics reconstruction; positions are relative to the first gene's start codon
Biological process: Taurine utilization
Effector: Taurine
Regulator family: GntR/MocR
Regulator locus tag: ROP_33420
Regulog: TauR - Nocardiaceae

Regulated operons:
Operon ald-tauR
  Site: CTGGTCCCCG-(14)-CTGGTCCTTC at -127 (score 8.9)
  ald (ROP_33410): Alanine dehydrogenase (EC 1.4.1.1)
  tauR (ROP_33420): Taurine utilization regulator, GntR family
Operon thiG
  Site: CTGGACCTAT-(14)-GTGGCTCTGA at -92 (score 8.1)
  thiG (ROP_33900): Thiazole biosynthesis protein ThiG
Operon tpa-pta-tauE
  Site: CTGGACCCAT-(14)-CTGGTTCTGA at -90 (score 9.1)
  tpa (ROP_33400): Taurine--pyruvate aminotransferase (EC 2.6.1.77)
  pta (ROP_33390): Phosphate acetyltransferase (EC 2.3.1.8)
  tauE (ROP_33380): Sulfite exporter
Operon gabP
  Site: CTGGTTCCTG-(14)-CTGGCTCTGG at -126 (score 8.5)
  gabP (ROP_33570): Gamma-aminobutyrate permease
Operon gabP
  Site: CTGGACCTCA-(14)-CTGGCACTGT at -205 (score 8.8)
  gabP (ROP_33850): Gamma-aminobutyrate permease
